CSI2 (SGD:S000005367)
Organism: Saccharomyces cerevisiae S288C
Type: Gene Ontology causal activity model

Annotated activities:
- CSI2 has no recorded biological process [GO_REF:0000015]
- CSI2 has no recorded molecular function [GO_REF:0000015]
Other statements:
- CSI2 (located in cellular bud neck) [PMID 15282802]
- CSI2 (located in fungal-type vacuole) [PMID 26928762]